Automatic matches of the figure's words to Homo sapiens gene names (unchecked): AKT1, AKT2, AKT3, MTOR, PIK3CA, PIK3CB, PIK3CD, PIK3CG, PIK3R3, PIK3R4, PIK3R5, PIK3R6, PIK3R1, PIK3R2, PRKAA1, PRKAA2, PRKAB1, PRKAB2, PRKAG1, PRKAG2, PRKAG3

Caption: Glycolysis-induced autophagy inhibition. Stimuli, either tumor cell-autonomous or from the TME (extracellular) increase the expression and/or activity of one or more glycolytic components (transporters, enzymes or metabolites). This can lead to activation of several signaling pathways. One of these pathways is the PI3K/AKT/mTOR pathway which leads also to AMPK inhibition and, consequently, to autophagy inhibition. Autophagy inhibition can occur also due to an inhibitory interaction of a glycolytic enzyme with components of the autophagy pathway. AMPK, adenosine monophosphate-activated protein kinase; EMT, epithelial–mesenchymal transition; PI3K/AKT/mTOR, phosphatidylinositol 3-kinase/AKT/mechanistic target of rapamycin.
Paper: Tumor Cell Glycolysis—At the Crossroad of Epithelial–Mesenchymal Transition and Autophagy. Fabrizio Marcucci, et al. Cells. 2022 Mar;11(6):1041. PMC8947107, F3
Pathway figure: Tumor Cell Glycolysis—At the Crossroad of Epithelial–Mesenchymal Transition and Autophagy
